Csf1
Organism: Mus musculus
Protein name: Macrophage colony-stimulating factor 1

Receptors in cell-cell communication lists:
1. Csf1r (Macrophage colony-stimulating factor 1 receptor): listed by Baccin 2020, Cain 2020, CellChatDB v2, CellTalkDB, ConnectomeDB2025, Ding 2016, NicheNet v1, OmniPath ligrecextra, Skelly 2018, Yuzwa 2016; CSF signalling; secreted signaling; KEGG: mmu04060; stimulation; Cytokine; secreted ligand; curators' verdict: correct; PMID 2161876, 1825054, 27083478, 31173370, 2408759, 8355686, 22153499, 26095744, 7883784, 22483114, 26235028, 22902366, 1702217, 39416792, 24890514
2. Celsr3 (Cadherin EGF LAG seven-pass G-type receptor 3): listed by LIANA mouse consensus, NicheNet v1; predicted
3. Csf2ra (Granulocyte-macrophage colony-stimulating factor receptor subunit alpha): listed by LIANA mouse consensus, NicheNet v1; predicted
4. Csf3r (Granulocyte colony-stimulating factor receptor): listed by LIANA mouse consensus, NicheNet v1; predicted
5. Cldn11 (Claudin-11): listed by NicheNet v1; predicted
6. Flt4 (Vascular endothelial growth factor receptor 3): listed by CellTalkDB; PMID 7970715, 7898938
7. HLA-B: listed by Yuzwa 2016
8. Sirpa (Tyrosine-protein phosphatase non-receptor type substrate 1): listed by LIANA mouse consensus